Pathway figure: Molecular mechanisms of SARS‐CoV‐2‐induced pulmonary fibrosis
Paper: Targeting Fibrosis: From Molecular Mechanisms to Advanced Therapies. Xingpeng Di, et al. Adv Sci (Weinh). 2025 Jan;12(3). PMC11744640, F6
Automatic matches of the figure's words to Homo sapiens gene names (unchecked): ACE2, TMPRSS2, IFNG, TREM2

Caption: Molecular mechanisms of SARS‐CoV‐2‐induced pulmonary fibrosis. When SARS‐CoV‐2 is inhaled into the respiratory system of the human body, the virus enters the host cell with the assistance of the angiotensin‐converting enzyme 2 (ACE2) receptor and TMPRSS2. The active replication and release of the virus through exocytosis lead to a proinflammatory response and pyroptosis. These signals and patterns are recognized by adjacent epithelial cells, endothelial cells, and alveolar macrophages, facilitating the production of cytokines and chemokines (such as IL‐6, MCP1, IP‐10, MIP1α, and MIP1β). These factors recruit multiple immunocytes, including macrophages, T cells, and monocytes, and promote more severe inflammation. Monocyte/macrophage‐derived IL‐1β and epithelial cell‐derived IL‐6 contribute to the proinflammatory feedback loop and cause overproduction of cytokines, resulting in a cytokine storm. Galectin‐3 (Gal‐3) also binds to Toll‐like receptor 4 (TLR4) to facilitate pulmonary fibrosis. Gal‐1 promotes transdifferentiation from alveolar epithelial type II cells (AEC2) to myofibroblasts via the FAK signaling pathway. Alveolar fibroblasts can also be activated by viral response‐induced TGF‐β signaling, JAK/STAT signaling, and direct interactions with AEC2s. Created with Biorender.com
